Characterised fungal biosynthetic genes: enfumafungin (FunBGCs)

Organism: Hormonema carpetanum ATCC 74360

Genes, in cluster order
- efuB (AWW17211.1; 505 aa, +): cytochrome P450 monooxygenase EfuB